# ovarian neoplasm
Organism: Homo sapiens
Source: DisGeNet, disease

Members (123):
1. AKT1, AKT2, ANXA3, AQP3, AREG, ARL11, ATF3, ATG5, ATG7, ATM, ATP7B, ATR, BABAM1, BAP1, BARD1, BCL9, BIRC5, BNC2, BRAF, BRCA1, BRCA2, BRIP1, C19orf12, CAMKK2, CAV1, CCND2, CCNE1, CDH1, CDK12, CDKN1B, CHEK2, CHMP4C, CTNNB1, CXCL8, CYP1B1, DESI2, DLC1, DOK1, DYRK1B, EDNRA, EGFR, EPCAM, ERBB2, ERCC4, ERCC6, EREG, ESR1, FASN, FGF1, FOLR1
2. GADD45A, GPR150, HDAC6, HOXB9, HOXD1, HOXD11, HOXD9, IL11RA, IL6, IL6ST, ITGA8, KLK10, KRAS, MAP2K1, MAPK1, MAPK3, MECOM, MET, MKI67, MLH1, MSH2, MSH6, MSLN, MTOR, MUC16, MYC, NME2, NR5A1, OPCML, PALB2, PIK3CA, PIK3R1, PLEKHF1, PMS1, PMS2, POP4, PPP1CC, PRKN, PRTFDC1, PTEN, RAD51C, RAD51D, RBL2, RNF43, RRAS2, SELENBP1, SKAP1, SKP2, SLC2A1, SLC5A5
3. SMARCA4, SOD1, SOD2, SPARC, SPDEF, SRSF10, STAT3, STK11, SULF1, TERT, TIPARP, TLR4, TNFSF10, TP53, TP63, TUBB3, TYMS, URI1, WDR77, WNT7A, XIAP, YAP1, ZEB1